MNXR166173: hydroxyacylglutathione hydrolase

Reaction: glutathione + a 2-hydroxy carboxylate = an S-(2-hydroxyacyl)glutathione + H2O
Not balanced or not checked.
Compounds:
- glutathione (MNXM490899; chebi:57925), C10H16N3O6S, charge -1, SMILES [NH3+][C@@H](CCC(=O)N[C@@H](CS)C(=O)NCC(=O)[O-])C(=O)[O-]
- a 2-hydroxy carboxylate (MNXM728356; chebi:58896), C2H2O3*, charge -1, SMILES [*]C(O)C(=O)[O-]
- an S-(2-hydroxyacyl)glutathione (MNXM97270; chebi:71261), C12H17N3O8S*, charge -1, SMILES [*]C(O)C(=O)SC[C@H](NC(=O)CC[C@H]([NH3+])C(=O)[O-])C(=O)NCC(=O)[O-]
- H2O (WATER; mnx:WATER), H2O, charge 0, SMILES [H]O[H]
EC numbers: 3.1.2.6 (hydroxyacylglutathione hydrolase)

The same reaction in each source database:
- Rhea 21864: an S-(2-hydroxyacyl)glutathione + H2O = a 2-hydroxy carboxylate + glutathione + H(+)
